Reaction: 9-cis-retinol + Phosphatidylcholine = Fatty acid 9-cis-retinol + Lysophosphatidylcholine
Not balanced or not checked.

The same reaction in each source database:
- BiGG: Fatty acid 9-cis-retinol + Lysophosphatidylcholine = 9-cis-retinol + Phosphatidylcholine

Names: Lecithin retinol acyltransferase (9-cis)

Source identifiers: BiGG LRAT2_cho
MetaNetX MNXR101239
